HSD17B7 (hydroxysteroid (17-beta) dehydrogenase 7)
Signalling relations curated in SPIKE. Organism: Homo sapiens.

- Interacts with: FASLG [PMID 19807924]; MSMO1 (IP) [PMID 16713569]